Automatic matches of the figure's words to Homo sapiens gene names (unchecked): TGM2, FZD7, CTNNB1, ETS1, LEF1, LRP6, LRP5

Caption: Meanwhile, it supposed a transcript regulation function of ETS1 in TGM2, indicating the indirect inhibition effect of miR-532-3p on TGM2
Paper: MiR-532-3p suppresses colorectal cancer progression by disrupting the ETS1/TGM2 axis-mediated Wnt/β-catenin signaling. Chuncai Gu, et al. Cell Death Dis. 2019 Oct;10(10):739. PMC6768886, F7
Pathway figure: MiR-532-3p suppresses colorectal cancer progression by disrupting the ETS1/TGM2 axis-mediated Wnt/Beta-catenin signaling
